TWF2 (twinfilin, actin-binding protein, homolog 2 (Drosophila))
Signalling relations curated in SPIKE. Organism: Homo sapiens.

Interacts with: KRT31 (Y2H) [PMID 17145710, 17353931]; CAPZB (Y2H) [PMID 17145710, 17353931]; ANGPTL4 (IP) [PMID 17353931]; KRT82 (Y2H) [PMID 17145710, 17353931]; AQP9 (IP) [PMID 17353931]; CAPZA2 (Y2H) [PMID 17145710, 17353931]; ERC1 (Y2H) [PMID 17145710, 17353931]; LYAR (IP) [PMID 17353931]; CAPZA1 (Y2H) [PMID 17145710, 17353931]; ACTR3B (Y2H) [PMID 17145710, 17353931]; ELOVL1 (Y2H) [PMID 17145710, 17353931]; CHGB (IP) [PMID 16169070]; KRT85 (Y2H) [PMID 17145710, 17353931]; VRK3 (Y2H) [PMID 17145710, 17353931]; KRT36 (Y2H) [PMID 17145710, 17353931]